Text mining of the figure suggests these Homo sapiens genes: TK1, TAL1, WNK3

Caption: PPP metabolites and their role in biosynthetic processes and response to oxidative stress. Key metabolites of the PPP (central part shaded in blue and green) are highlighted in red and enlarged again in its periphery. Arrows with dotted lines indicate intermediate reactions not shown in detail. Abbreviations for the PPP are listed in the legend of . Additional abbreviations are: PEP = phosphoenol pyruvate; PRS = phosphoribosylpyrophosphate synthase; PRPP = phosphoribosyl pyrophosphate; GSSG/GSH = oxidized and reduced forms of glutathione, respectively; ROS = reactive oxygen species; NAD = nicotinamide adenine dinucleotide; FAD = flavine adenine dinucleotide; CoA = coenzyme A; TPP = thiamine pyrophosphate; vitamin B2 = riboflavin; vitamin B6 = pyridoxal phosphate (see [] for a review on vitamin synthesis in yeast).
Paper: The Pentose Phosphate Pathway in Yeasts–More Than a Poor Cousin of Glycolysis. Laura-Katharina Bertels, et al. Biomolecules. 2021 May;11(5):725. PMC8151747, F2
Pathway figure: Pentose Phosphate Pathway in Yeasts–More Than a Poor Cousin of Glycolysis
